Organism: Escherichia coli K-12 MG1655
Source: ECMDB

Proteins
DNA-directed RNA polymerase subunit alpha (rpoA, b3295, P0A7Z4); DNA-directed RNA polymerase subunit beta (rpoB, b3987, P0A8V2); DNA-directed RNA polymerase subunit beta' (rpoC, b3988, P0A8T7); Putative type II secretion system protein C (gspC, b3324, P45757); Putative type II secretion system protein D (gspD, b3325, P45758); Putative type II secretion system protein E (gspE, b3326, P45759); Putative type II secretion system protein F (gspF, b3327, P41441); Putative type II secretion system protein G (gspG, b3328, P41442); Putative type II secretion system protein H (gspH, b3329, P41443); Putative type II secretion system protein I (gspI, b3330, P45760); Putative type II secretion system protein J (gspJ, b3331, P45761); Putative type II secretion system protein K (gspK, b3332, P45762); Putative type II secretion system protein L (gspL, b3333, P45763); Putative type II secretion system protein M (gspM, b3334, P36678); RNA polymerase sigma factor RpoD (rpoD, b3067, P00579); Type 4 prepilin-like proteins leader peptide-processing enzyme (gspO, b3335, P25960)

Pathway: Operon: General Secretory pathway (PW000992)